Equation: n sulfur + H2 = (n-1) sulfur + hydrogen sulfide + H(+)
Participants:
- n x sulfur [sulfur atom]: CHEBI:26833; formula S, charge 0; SMILES [S]
- H2 [dihydrogen]: CHEBI:18276; formula H2, charge 0; SMILES [H][H]
- n-1 x sulfur [sulfur atom]: CHEBI:26833; formula S, charge 0; SMILES [S]
- hydrogen sulfide [hydrosulfide]: CHEBI:29919; formula HS, charge -1; SMILES [SH-]
- H(+) [hydron]: CHEBI:15378; formula H, charge 1; SMILES [H+]
Reaction SMILES (left to right): S.S.S.S.S.[H][H]>>S.S.S.S.[H][S-].[H+]
Status: approved, chemically balanced.

Enzymes curated in Swiss-Prot (4 proteins, 1 organisms):
- Pyrococcus furiosus (strain ATCC 43587 / DSM 3638 / JCM 8422 / Vc1): shyB (E7FHN9; experimental; PMID:10714990, PMID:11265463); shyC (E7FHW8; experimental; PMID:10714990, PMID:11265463); hydG (Q8U2E4; experimental; PMID:11265463, PMID:8389482); hydB (Q8U2E5; experimental; PMID:11265463, PMID:8389482)

Literature: PMID:8389482

Enzyme classification: EC 1.12.98.4, sulfhydrogenase
Gene Ontology function: GO:0033796 sulfur reductase activity
Cross-references: MetaCyc RXN-8269; KEGG R10390
Rhea entry RHEA:35591.
